MNXR174547: Mg2+-ATPase

Reaction: H(+) [side 1] + ADP [side 1] + 1-(9Z,12Z-octadecadienoyl)-2-(9Z,12Z,15Z-octadecatrienoyl)-sn-glycero-3-phosphocholine [side 2] + phosphate [side 1] = ATP [side 1] + 1-(9Z,12Z-octadecadienoyl)-2-(9Z,12Z,15Z-octadecatrienoyl)-sn-glycero-3-phosphocholine [side 1] + H2O [side 1]
Mass and charge balanced. Transport between compartments.
EC numbers: 3.6.3.1 (Transferred entry: 7.6.2.1)

The same reaction in each source database:
- ModelSEED rxn18220 (Mg2+-ATPase; 3.6.3.1-RXN.ce.metaexp.CPD-8093_CPD-8093; ATP phosphohydrolase (phospholipid-flipping); aminophospholipid-transporting ATPase; flippase; phospholipid-translocating ATPase): H2O [inside] + ATP [inside] + 1-(9Z,12Z-octadecadienoyl)-2-(9Z,12Z,15Z-octadecatrienoyl)-sn-glycero-3-phosphocholine [inside] = ADP [inside] + Phosphate [inside] + H+ [inside] + 1-(9Z,12Z-octadecadienoyl)-2-(9Z,12Z,15Z-octadecatrienoyl)-sn-glycero-3-phosphocholine [outside]
